BDP1: pathway-derived functional interactions
Reactome functional interaction network. Organism: Homo sapiens.

- BDP1 is functionally linked, without direction, to [same complex, shared input] BRF1, CRCP, GTF3A, GTF3C1, GTF3C2, GTF3C3, GTF3C4, GTF3C5, GTF3C6, NR3C1, POLR1C, POLR1D, POLR2E, POLR2F, POLR2H, POLR2K, POLR2L, POLR3A, POLR3B, POLR3C, POLR3D, POLR3E, POLR3F, POLR3G, POLR3GL, POLR3H, POLR3K, POU2F1, SNAPC1, SNAPC2, SNAPC3, SNAPC4, SNAPC5, ZNF143.
- BDP1 is functionally linked, without direction, to [same complex] BRF2, TBP.